# hsa-miR-4295

Organism: Homo sapiens
Source: miRTarBase
Content: experimentally tested microRNA to target interactions; genes are those of the organism named

Repressed targets with strong evidence (2):
- RUNX3 (RUNX family transcription factor 3): Luciferase reporter assay, qRT-PCR, Western blot; PMID 26756701
- CDKN1A (cyclin dependent kinase inhibitor 1A): Luciferase reporter assay, qRT-PCR, Western blot; PMID 26231799

Weak evidence from HITS-CLIP, PMID 19536157 (15):
C3orf18 CDCA4 CHERP DTX4 FAM114A1 FKTN IFNLR1 IGF2R KBTBD6 KLRD1 MED8 MOCS2 RFXAP RNF125 TMTC1

Weak evidence from HITS-CLIP, PMID 21572407 (1):
THAP6

Weak evidence from HITS-CLIP, PMID 23313552 (6):
PRPF4, RUNDC1, JARID2, CEMIP2, ZNF529, BTG1

Weak evidence from HITS-CLIP, PMID 23824327 (68):
ACP6, RAB11FIP1, PIGG, FAM120AOS, POLR2D, FIG4, BMERB1, RBM27, PTGR2, MASTL, SMTNL2, NAA50, IRF1, FAM217B, S1PR2, ZBTB8A, NARS1, SLC35E3, FLYWCH2, PLEKHS1, RFC2, ARL17B, RBM23, NOM1, GP2,
SLC35E2B, SSTR2, WDR31, MYH11, PRR23A, SNTB2, SLC31A1, RPS15A, ATF7IP, ADM2, DUSP18, NF2, OMD, USP32, NFE2L1, KDELR1, CYP20A1, PSMB5, TASL, PDP2, MED18, CCR6, SLC38A9, NIP7, TERF2,
F2RL1, ODF4, AGO3, CDK4, ANKRD9, ZNF431, CINP, XIAP, IL23R, CYB5D1, ROMO1, GPR82, C4orf36, PLA2G12A, SF3A1, LILRA2, NKAP, TMCO1

Weak evidence from HITS-CLIP, PMID 27418678 (2):
RNF149, POFUT4

Weak evidence from PAR-CLIP, HITS-CLIP, PMID 21572407 (2):
POP7 ACSL4

Weak evidence from PAR-CLIP, PMID 20371350 (20):
ZBTB18, DCUN1D3, SRSF2, IGFBP5, PRRG4, ZNF678, CCDC137, MYLIP, RACGAP1, KLHL21, HPRT1, NPTX1, RO60, ZNF107, ABCD2, DLC1, CDK2AP2, RNF11, KCNB1, CEP43

Weak evidence from PAR-CLIP, PMID 21572407 (73):
- CHEK2 (checkpoint kinase 2)
- RPS6KA5 (ribosomal protein S6 kinase A5)
- ARHGEF26 (Rho guanine nucleotide exchange factor 26)
- ACBD5 (acyl-CoA binding domain containing 5)
- PHAF1 (phagophore assembly factor 1)
- HOXB3 (homeobox B3)
- SEC23B (SEC23 homolog B, COPII component)
- BRWD1 (bromodomain and WD repeat domain containing 1)
- IPMK (inositol polyphosphate multikinase)
- LIPA (lipase A, lysosomal acid type)
- CCT6A (chaperonin containing TCP1 subunit 6A)
- MCC (MCC regulator of Wnt signaling pathway)
- EGLN3 (egl-9 family hypoxia inducible factor 3)
- TENT2 (terminal nucleotidyltransferase 2)
- DEPDC1 (DEP domain containing 1)
- SUN2 (Sad1 and UNC84 domain containing 2)
- MFF (mitochondrial fission factor)
- PPP6R3 (protein phosphatase 6 regulatory subunit 3)
- RBM43 (RNA binding motif protein 43)
- CEP55 (centrosomal protein 55)
- FBXO28 (F-box protein 28)
- CFL2 (cofilin 2)
- ASB16 (ankyrin repeat and SOCS box containing 16)
- LCLAT1 (lysocardiolipin acyltransferase 1)
- BMP3 (bone morphogenetic protein 3)
- IER3IP1 (immediate early response 3 interacting protein 1)
- TCF7L2 (transcription factor 7 like 2)
- MBNL3 (muscleblind like splicing regulator 3)
- RPF2 (ribosome production factor 2 homolog)
- MLEC (malectin)
- TSPAN3 (tetraspanin 3)
- RDH11 (retinol dehydrogenase 11)
- CBY1 (chibby 1, beta catenin antagonist)
- ZNF224 (zinc finger protein 224)
- HOXD11 (homeobox D11)
- UBE2D2 (ubiquitin conjugating enzyme E2 D2)
- HOXA5 (homeobox A5)
- USP13 (ubiquitin specific peptidase 13)
- AKIRIN2 (akirin 2)
- MB21D2 (Mab-21 domain containing 2)
- ENPP4 (ectonucleotide pyrophosphatase/phosphodiesterase 4)
- ARHGAP12 (Rho GTPase activating protein 12)
- SAMD8 (sterile alpha motif domain containing 8)
- WASL (WASP like actin nucleation promoting factor)
- DAD1 (defender against cell death 1)
- POGZ (pogo transposable element derived with ZNF domain)
- MSMO1 (methylsterol monooxygenase 1)
- SATB2 (SATB homeobox 2)
- OTUD3 (OTU deubiquitinase 3)
- DYNC1LI2 (dynein cytoplasmic 1 light intermediate chain 2)
- CERCAM (cerebral endothelial cell adhesion molecule)
- ZIC5 (Zic family zinc finger 5)
- RAB34 (RAB34, member RAS oncogene family)
- ENPP5 (ectonucleotide pyrophosphatase/phosphodiesterase family member 5)
- TRPC3 (transient receptor potential cation channel subfamily C member 3)
- SMOC1 (SPARC related modular calcium binding 1)
- DAPK1 (death associated protein kinase 1)
- CHIC1 (cysteine rich hydrophobic domain 1)
- VPS37A (VPS37A subunit of ESCRT-I)
- ZNF620 (zinc finger protein 620)
- JMY (junction mediating and regulatory protein, p53 cofactor)
- PPP1R14C (protein phosphatase 1 regulatory inhibitor subunit 14C)
- MAVS (mitochondrial antiviral signaling protein)
- RLIM (ring finger protein, LIM domain interacting)
- GNPTAB (N-acetylglucosamine-1-phosphate transferase subunits alpha and beta)
- ACVR1 (activin A receptor type 1)
- WIPF2 (WAS/WASL interacting protein family member 2)
- PURG (purine rich element binding protein G)
- CDC50A (cell division cycle 50 P4-ATPase accessory subunit A)
- PRUNE2 (prune homolog 2 with BCH domain)
- TRIM4 (tripartite motif containing 4)
- SFTPA1 (surfactant protein A1)
- PTPRG (protein tyrosine phosphatase receptor type G)

Weak evidence from PAR-CLIP, PMID 22012620 (27):
ADARB2, ATMIN, ATP6V1C1, CCND2, CLCN3, CLEC12B, COX20, CUL3, DPYSL2, DSTYK, ERBIN, HABP4, HADHB, KREMEN1, LDLR, LEFTY1, MBNL1, PAFAH1B2, PEX13, PIGA, RAG1, RFX7, RPRD2, SALL3, SLC12A7,
TGFBR2, TRIM71

Weak evidence from PAR-CLIP, PMID 22100165 (5):
CDADC1, CDK19, PRNP, UQCRB, WNK3

Weak evidence from PAR-CLIP, PMID 22291592 (2):
- NUS1 (NUS1 dehydrodolichyl diphosphate synthase subunit)
- SNX5 (sorting nexin 5)

Weak evidence from PAR-CLIP, PMID 23446348 (36):
- SMAD4 (SMAD family member 4)
- SLC46A1 (solute carrier family 46 member 1)
- ATP6V0D1 (ATPase H+ transporting V0 subunit d1)
- RAN (RAN, member RAS oncogene family)
- CALM2 (calmodulin 2)
- MSANTD4 (Myb/SANT DNA binding domain containing 4 with coiled-coils)
- ZNF354B (zinc finger protein 354B)
- PARP1 (poly(ADP-ribose) polymerase 1)
- RRAGD (Ras related GTP binding D)
- NACC2 (NACC family member 2)
- NABP1 (nucleic acid binding protein 1)
- GRB10 (growth factor receptor bound protein 10)
- VPS37B (VPS37B subunit of ESCRT-I)
- NIPA1 (NIPA magnesium transporter 1)
- UBN2 (ubinuclein 2)
- LZIC (leucine zipper and CTNNBIP1 domain containing)
- ZNF317 (zinc finger protein 317)
- RBM20 (RNA binding motif protein 20)
- POLR1B (RNA polymerase I subunit B)
- SPART (spartin)
- UBE2D3 (ubiquitin conjugating enzyme E2 D3)
- ZNF154 (zinc finger protein 154)
- QKI (QKI, KH domain containing RNA binding)
- NCAPD2 (non-SMC condensin I complex subunit D2)
- UBBP4 (ubiquitin B pseudogene 4)
- LMLN (leishmanolysin like peptidase)
- KLHL36 (kelch like family member 36)
- CLIC4 (CLIC family member 4)
- CEP170 (centrosomal protein 170)
- ZNF711 (ZFX family zinc finger ZNF711)
- PPIG (peptidylprolyl isomerase G)
- ZNF417 (zinc finger protein 417)
- PHF12 (PHD finger protein 12)
- PRKAA1 (protein kinase AMP-activated catalytic subunit alpha 1)
- MTPN (myotrophin)
- RFT1 (RFT1 glycolipid translocator homolog)

Weak evidence from PAR-CLIP, PMID 23592263 (63):
PPP6R1, G6PC1, PNRC1, HSPA8, TNFRSF10B, CAPRIN2, ZBTB7B, NKAPD1, SIK1, BTBD3, BTF3L4, ELL2, YY1, KLF6, MIGA2, SECISBP2L, RAB14, ZFYVE9, ZFYVE26, ATP6V1B2, CCNA2, FOXQ1, KCTD10, CNOT4, DLG5,
COX10, MRPL52, ZNF24, EOGT, TPP1, DICER1, GMFB, HBP1, TNRC6A, THRA, PDRG1, MAP3K9, SERINC3, SLC38A2, EDN1, TAOK1, PXK, SNAPIN, FZD6, TMOD3, STX6, NFIB, BLCAP, UBB, GPRC5A,
MMGT1, ZNF800, RPS27A, ARHGAP1, ANKRD50, OSBP, PDZD11, SOX4, TNRC6B, KIF13A, RAB5B, SNTB1, STX16

Weak evidence from PAR-CLIP, PMID 24398324 (20):
CAMSAP2, CLIP1, ESR1, GALNT4, KIAA1191, MAP7, MAPK1, MAPRE3, MID1IP1, NRBF2, PLEKHF2, POC1B-GALNT4, PPP1R15B, PTPN4, STARD13, TRIM37, TXNIP, ZBTB4, ZMAT3, ZNF12

Weak evidence from PAR-CLIP, PMID 26701625 (8):
- SEC16A (SEC16 homolog A, endoplasmic reticulum export factor)
- DCBLD2 (discoidin, CUB and LCCL domain containing 2)
- FXR1 (FMR1 autosomal homolog 1)
- EREG (epiregulin)
- ZBTB7A (zinc finger and BTB domain containing 7A)
- DDX6 (DEAD-box helicase 6)
- CSNK2A1 (casein kinase 2 alpha 1)
- UBC (ubiquitin C)

Weak evidence from PAR-CLIP, PMID 27292025 (16):
ABCG8, ARL6IP1, ARSA, ATP6V0E1, GPR161, GPR75, GRSF1, IFITM1, MAPKAPK5, MREG, ORC1, PRPF38A, QSOX1, SIGLEC9, SLC10A3, TIMM50
